Caption: Schematic diagram of the potential ML-induced apoptotic pathway in ovarian cancer cells. ML inhibits the PI3K/Akt pathway and nuclear translocation of NF-κB, activates p21 and p27, and induces downregulation of the antiapoptotic factors Bcl-2 and Bcl-xL. The collapse of the MMP triggers an influx of cytochrome c into cytosol and induces activation of caspase-3 and -9 and PARP. Thus, ML induces cell cycle arrest and apoptosis via repression of the PI3K/Akt pathway and activation of the intrinsic apoptotic pathway via an imbalance in the members of the Bcl-2 family. Arrows indicate activation of the ML-induced signalling pathways; the closed lines indicate suppression by the ML-induced signal.
Paper: Methyl lucidone induces apoptosis and G2/M phase arrest via the PI3K/Akt/NF-κB pathway in ovarian cancer cells. Jae-Hwan Yoon, et al. Pharm Biol. 2020;58(1):51-59. PMC6968553, F8
Pathway figure: Potential ML-induced apoptotic pathway in ovarian cancer cells
